Combination of a Novel Genetic Variant in CFB Gene and a Pathogenic Variant in COL4A5 Gene in a Sibling Renal Disease: A Case Report
Combination of a Novel Genetic Variant in CFB Gene and a Pathogenic Variant in COL4A5 Gene in a Sibling Renal Disease: A Case Report. Feng-mei Wang, et al. Front Genet. 2021;12:690952. PMC8326751, F4

The schematic diagram of complement activation pathway in our patients. Three pathways of complement activation exist: the classical, mannose-binding lectin (MBL), and alternative pathways. Activation of the classical pathway and the lectin pathway can cleave and activate C4 and C2 to form C4bC2a, which subsequently results in the formation of C4d. Activation of any of the three pathways leads to activation of C3, which generates C3a and C3b. Furthermore, C3b can generate C3c and C3d. The absence of C4 deposition in our patients suggests that both the classical and lectin complement pathways are not involved. On the contrary, the presence of FB, C3c, and C3d deposits demonstrates that the alternative complement pathway is activated in our patients.

Candidate Homo sapiens genes, from OCR of the figure and alias matching: C1S, C1R, C3, C5
